Pathway figure: Diabetes and Alzheimer's Disease - Is There a Connection?
Paper: Diabetes and Alzheimer's Disease - Is There a Connection?. Anders A.F. Sima, et al. Rev Diabet Stud. 2006 Winter;3(4):161-168. PMC1828287, F1

Caption: Shown are effects on amyloidogenic and non-amyloidogenic APP metabolism (blue) as well as intra- and extracellular accumulation of Aβ products. The insulin receptor (IR) is located within the caveolae and its signaling is promoted by caveolin-1, whereas insulin resistance (red), as existent in type 2 diabetes or modeled by Wortmannin (yellow), interferes with insu-lin signaling. Impaired insulin signaling inhibits the release of sAPPα from the intra- to the extracellular space (blue). It also promotes the activation of caspases and via the activation of so-called stress kinases enhances the phosphorylation of tau. Increased extra- and intracellular cholesterol becomes enriched in lipid rafts, where it is coupled with up-regulation of APP as well as α- and β-secretase resulting in increased accumulation of Aβ and CTFs (amyloidogenic pathway, blue). These amyloid peptides and fragments are released to the extracellular space or remain intracellular. Aβ products activate caspases, which in turn pro-mote the splicing of tau and subsequent phosphorylation by stress kinases. Apo4E enhances the incorporation of cholesterol into lipid rafts, promotes formation of Aβ products, interferes with insulin signaling and inhibits non-amyloidogenic formation of sAPPα. For additional metabolic mechanisms see the text. → indicates promoting effects, ┤ indicates inhibitory effects.
